Organism: Pseudomonas aeruginosa PAO1
Location: Cytoplasmic
General function: Involved in carboxylesterase activity
Specific function: Serine hydrolase involved in the detoxification of formaldehyde. Hydrolyzes S-formylglutathione to glutathione and formate. Shows also esterase activity against alpha-naphthyl acetate, lactoylglutathione, palmitoyl-CoA and several pNP-esters of short chain fatty acids

Pathways:
Methane metabolism (pae00680); Microbial metabolism in diverse environments (pae01120)

Metabolites:
Formic acid; Glutathione; Hydrogen ion; S-Formylglutathione; Water

Gene Ontology:
Component: cytoplasmic membrane-bounded vesicle; cytoplasmic vesicle; organelle; vesicle
Function: carboxylesterase activity; catalytic activity; hydrolase activity; hydrolase activity, acting on ester bonds; S-formylglutathione hydrolase activity; thiolester hydrolase activity

Protein: S-formylglutathione hydrolase yeiG (yeiG, PA3628); also called FGH